# Faropenem medoxomil (USAN)
KEGG drug D08919

Properties
- Formula: C17H19NO8S
- Exact mass: 397.0831
- Mol weight: 397.3997

Efficacy
- Antibacterial, Cell wall biosynthesis inhibitor

Targets
- penicillin binding protein

Pathways of the targets
- Peptidoglycan biosynthesis

Class
- Antibacterial
- DG01710  beta-Lactam antibiotic
- DG01713  Penicillin skeleton group
- DG01486  Penem

Classification
- Anatomical Therapeutic Chemical (ATC) classification > J ANTIINFECTIVES FOR SYSTEMIC USE > J01 ANTIBACTERIALS FOR SYSTEMIC USE > J01D OTHER BETA-LACTAM ANTIBACTERIALS > J01DI Other cephalosporins and penems > J01DI03 Faropenem
- Antiinfectives > Antibacterials > Cell wall biosynthesis inhibitor > Penicillin binding proteins inhibitor > Penem > Faropenem

Comment
- beta-Lactam, Penems
- Treatment of bacterial infections
- ATC code:
- Chemical group:

Cross-references
- CAS:
- 141702-36-5
- PubChem:
- ChEMBL:
- LigandBox:
